CHRM1 (cholinergic receptor, muscarinic 1)
Signalling relations curated in SPIKE. Organism: Homo sapiens.

Member of: Rhodopsin-alpha (family)
Interacts with: EZR (IP) [PMID 17022977]; GNAI2 (IP) [PMID 16189514]; HSPA8 (IP) [PMID 17022977]